Caption: Core vicious cycle of areca nut promoting carcinogenesis through oxidative stress-inflammation axis. Chewing areca nut triggers ROS burst through pH elevation and arecoline-Cu2+, directly causing DNA damage. ROS activates MAPK/ERK–NF-κB pathway to induce pro-inflammatory factors IL-6/TNF-α release, and inflammatory microenvironment exacerbates oxidative stress forming vicious cycle. Short-term exposure activates compensatory SIRT3–Foxo3a/SOD2 and HO-1 antioxidant axes; chronic exposure causes ROS accumulation exceeding repair threshold → SIRT3 inactivation + HO-1 pro-carcinogenic shift (tobacco-synergized). Coarse fiber-induced microtrauma promotes inflammatory infiltration; TGF-β1-driven fibrosis; persistent COX-2/HSP expression collectively promote genomic instability and carcinogenesis
Paper: The multistep progression of areca nut-induced oral cancer: a mechanistic roadmap from pathogenesis to precision therapy. Na Yu, et al. Life Med. 2026 Apr;5(2). PMC13148401, F4
Pathway figure: Core vicious cycle of areca nut promoting carcinogenesis through oxidative stress-inflammation axis
